GRIP1: innate immunity interactions
Curated in InnateDB. Organism: Homo sapiens.

- CTNNB1 physically interacts with GRIP1 (physical interaction). coimmunoprecipitation, epithelial cell, prostate adenocarcinoma cell, PMID 14638683
- GRIP1 physically interacts with KLK3 (physical interaction; KLK3 dna). chromatin immunoprecipitation assays, epithelial cell, prostate cancer cell line, PMID 14638683